dopexamine
Cavia porcellus, Comparative Toxicogenomics Database, MeSH C046318

Interactions in context:
- CALCA protein affects the susceptibility to dopexamine (PMID 9890401)
- VIP protein affects the susceptibility to dopexamine (PMID 9890401)
